A drug

Properties:
  Formula: C25H28O3
  Exact mass: 376.2038
  Mol weight: 376.49

Efficacy:
  Menstruation disorder agent, Estrogen receptor agonist

Targets:
  NR3A (ESR)

Pathways of the targets:
  Estrogen signaling pathway (hsa04915)

Metabolism:
  Enzyme: CYP3A4

Class:
  Hormonal agent
  DG01986  Estrogen
  DG01584  Estrogen receptor agonist
  Metabolizing enzyme substrate
  DG01633  CYP3A/CYP3A4 substrate
  DG02913  CYP3A4 substrate

The drug described above: Estradiol benzoate (JP18/USP)
KEGG drug D01953
Also called: Ovahormon (TN)

Classification:
  Anatomical Therapeutic Chemical (ATC) classification > G GENITO URINARY SYSTEM AND SEX HORMONES > G03 SEX HORMONES AND MODULATORS OF THE GENITAL SYSTEM > G03C ESTROGENS > G03CA Natural and semisynthetic estrogens, plain > G03CA03 Estradiol
  Classification of Japanese OTC drugs > Agents for integumentary system > 60 Hair remedies (incl. hair growth, hair tonic, anti-dandruff, and antipruritic)
  Risk category of Japanese OTC drugs > Designated second-class OTC drugs > Inorganic and organic chemicals > Estradiol benzoate
  Risk category of Japanese OTC drugs > Second-class OTC drugs > Inorganic and organic chemicals > Estradiol benzoate
  Drug groups > Hormonal agent > DG01986  Estrogen > DG00462  Estradiol
  Drug groups > Hormonal agent > DG01584  Estrogen receptor agonist > DG00462  Estradiol
  Drug groups > Metabolizing enzyme substrate > DG01633  CYP3A/CYP3A4 substrate > DG02913  CYP3A4 substrate > DG00462  Estradiol
  Target-based classification of drugs > Nuclear receptors > Estrogen like receptors > Estrogen receptor > NR3A (ESR)
  Drugs listed in the Japanese Pharmacopoeia > Chemicals
  Drug metabolizing enzymes and transporters [br08309.html] > Drug metabolizing enzymes

Comment:
  Estorogen
  Same as: C13444
  ATC code: G03CA03
  Chemical structure group: DG00462
  Product (DG00462): D00105<JP/US> D01413<JP/US> D04061<US> D04063<US> D07918<US>
  Product (mixture): D04459<US> D04465<JP>

Cross-references:
  CAS: 50-50-0
  PubChem: 7849015
  LigandBox: D01953
  NIKKAJI: J4.439C
